Ctnna2 (MGI:MGI:88275)
GO-CAM causal activity model. Organism: Mus musculus.

Other statements:
- Ctnna2 (located in adherens junction (part of keratinocyte)) [PMID 15630473]
- Ctnna2 (located in adherens junction) [PMID 12695331]
- Ctnna2 (located in basolateral plasma membrane (part of metanephros)) [PMID 9950951]
- Ctnna2 (located in lamellipodium) [PMID 14657280]
- Ctnna2 (located in postsynaptic density) [PMID 17114649]